Expanded Diversity and Metabolic Versatility of Marine Nitrite-Oxidizing Bacteria Revealed by Cultivation- and Genomics-Based Approaches
Expanded Diversity and Metabolic Versatility of Marine Nitrite-Oxidizing Bacteria Revealed by Cultivation- and Genomics-Based Approaches. Soo-Je Park, et al. Appl Environ Microbiol. 2020 Nov;86(22):e01667-20. PMC7642081, F3

Metabolic reconstruction of the MSP and DJ NOB genomes. Unique features for MSP and DJ are indicated by rounded rectangles marked by blue and red, respectively (all other features were shared between both genomes). The text in boldface depicts names of pathways and metabolic processes. ACSS, acetyl-CoA synthetase and carbonic anhydrase; PorABCD, pyruvate ferredoxin oxidoreductase; FDH, formate dehydrogenase; PPC, phosphoenolpyruvate carboxylase; PEPCK, phosphoenolpyruvate carboxykinase; PFOR, pyruvate ferredoxin oxidoreductase; PK, pyruvate kinase; PPDK, pyruvate, phosphate dikinase; PPP, pentose phosphate pathway; CysK, cysteine synthase A; Cah, carbonic anhydrolase; Ywfl, putative heme peroxidase; SOD, superoxide dismutase; BtuE, glutathione peroxidase; peroxiredoxin, Bcp, CCPs, AhpC, and Tpx; AA, amino acid; FA, fatty acid; THF, tetrahydrofolate; DHAP, dihydroxyacetone phosphate.
